Croft2013 - GPCR-RGS interaction that compartmentalizes RGS activity (BioModels BIOMD0000000479)

Organism: Saccharomyces cerevisiae
Publication: PMID 23900842
Annotated as: GO:0043087

Croft2013 - GPCR-RGS interaction that compartmentalizes RGS activity
Through modelling studies, the classic quaternary complex (ligand-GPCR-G-RGS) has been extended to include an additional layer of regulation through GPCR-RGS interactions, which facilitate the compartmentalization of RGS activity into the plasma membrane and non-plasma compartments.
This model is described in the article:
A physiologically required G protein-coupled receptor (GPCR)-regulator of G protein signaling (RGS) interaction that compartmentalizes RGS activity.
Croft W, Hill C, McCann E, Bond M, Esparza-Franco M, Bennett J, Rand D, Davey J, Ladds G.
J Biol Chem. 2013 Sep 20;288(38):27327-42.
Abstract:
G protein-coupled receptors (GPCRs) can interact with regulator of G protein signaling (RGS) proteins. However, the effects of such interactions on signal transduction and their physiological relevance have been largely undetermined. Ligand-bound GPCRs initiate by promoting exchange of GDP for GTP on the Gα subunit of heterotrimeric G proteins. Signaling is terminated by hydrolysis of GTP to GDP through intrinsic GTPase activity of the Gα subunit, a reaction catalyzed by RGS proteins. Using yeast as a tool to study GPCR signaling in isolation, we define an interaction between the cognate GPCR (Mam2) and RGS (Rgs1), mapping the interaction domains. This reaction tethers Rgs1 at the plasma membrane and is essential for physiological signaling response. In vivo quantitative data inform the development of a kinetic model of the GTPase cycle, which extends previous attempts by including GPCR-RGS interactions. In vivo and in silico data confirm that GPCR-RGS interactions can impose an additional layer of regulation through mediating RGS subcellular localization to compartmentalize RGS activity within a cell, thus highlighting their importance as potential targets to modulate GPCR signaling pathways.
Author's comment on reproducing the plots:
To reproduce dose-response plots in the publication, the model is simulated with 12 different ligand concentrations (see parameter Ligand_conc).
For each ligand concentration, a single value corresponding to total amount of output must be obtained, by calculating the area under the curve of the trajectory of species z3, from time=0 to time=30.
These total output values are then used to build a dose-response plot (authors used GraphPad Prism).
Mutant strains are simulated with alternative parameter values or initial conditions specified in the Supplementary Material.

Compartments: cell (size 1) GO:0005623

Species
- L: initial 0
- R: initial 205; InterPro IPR000239
- LR: initial 0; InterPro IPR000239
- Gabg: initial 0; InterPro IPR001019; InterPro IPR001632; InterPro IPR001770
- RGabg: initial 0; InterPro IPR000239; InterPro IPR001019; InterPro IPR001632; InterPro IPR001770
- LRGabg: initial 0; InterPro IPR000239; InterPro IPR001019; InterPro IPR001632; InterPro IPR001770
- RRGSm: initial 0; InterPro IPR000239; InterPro IPR000342; FMA:63841
- LRRGSm: initial 0; FMA:63841; InterPro IPR000239; InterPro IPR000342
- RRGSmGabg: initial 0; InterPro IPR000239; InterPro IPR000342; InterPro IPR001019; InterPro IPR001632; InterPro IPR001770; FMA:63841
- LRRGSmGabg: initial 0; FMA:63841; InterPro IPR000239; InterPro IPR001019; InterPro IPR000342; InterPro IPR001632; InterPro IPR001770
- GaGTP: initial 0; CHEBI:15996; InterPro IPR001019
- Gbg: initial 205; InterPro IPR001632; InterPro IPR001770
- Effector: initial 305; CHEBI:35224
- GaGTPEffector: initial 0; CHEBI:15996; InterPro IPR001019; CHEBI:35224
- RGSc: initial 60; FMA:66835; InterPro IPR000342
- RGSm: initial 0; FMA:63841; InterPro IPR000342
- RGSmGaGTP: initial 0; FMA:63841; CHEBI:15996; InterPro IPR000342; InterPro IPR001019
- GaGTPEffectorOFF: initial 0; CHEBI:15996; InterPro IPR001019; CHEBI:35224
- RGSmGaGTPEffectorOFF: initial 0; CHEBI:35224; CHEBI:15996; InterPro IPR000342; InterPro IPR001019
- GaGDPP: initial 0; CHEBI:17552; InterPro IPR001019
- LRRGSmGaGTP: initial 0; CHEBI:15996; InterPro IPR000342; InterPro IPR000239; InterPro IPR001019
- RRGSmGaGTP: initial 0; CHEBI:15996; InterPro IPR000239; InterPro IPR000342; InterPro IPR001019
- LRRGSmGaGTPEffectorOFF: initial 0; CHEBI:15996; InterPro IPR000239; InterPro IPR001019; InterPro IPR000342; CHEBI:35224
- GaGDP: initial 205; CHEBI:17552; InterPro IPR001019
- P: initial 0; CHEBI:18367
- z1: initial 0
- z2: initial 0
- z3: initial 0

Reactions
1. Receptor-Ligand association: L + R => LR
   modifiers: L, R
   rate = compartment * L * R * k1
   with k1 = 0.0025 1/(nM*hr)
2. Receptor-Gprotein association: R + Gabg => RGabg
   modifiers: R, Gabg
   rate = compartment * R * Gabg * k2
   with k2 = 0.005 1/(nM*hr)
3. LR-Gprotein association: LR + Gabg => LRGabg
   modifiers: LR, Gabg
   rate = compartment * LR * Gabg * k3
   with k3 = 0.02 1/(nM*hr)
4. Ligand-RGabg association: L + RGabg => LRGabg
   modifiers: L, RGabg
   rate = compartment * L * RGabg * k4
   with k4 = 0.005 1/(nM*hr)
5. Ligand-RRGSm association: L + RRGSm => LRRGSm
   modifiers: L, RRGSm
   rate = compartment * L * RRGSm * k5
   with k5 = 0.005 1/(nM*hr)
6. RRGSm-Gprotein association: RRGSm + Gabg => RRGSmGabg
   modifiers: RRGSm, Gabg
   rate = compartment * RRGSm * Gabg * k6
   with k6 = 0.005 1/(nM*hr)
7. LRRGSm-Gprotein association: LRRGSm + Gabg => LRRGSmGabg
   modifiers: LRRGSm, Gabg
   rate = compartment * LRRGSm * Gabg * k7
   with k7 = 0.02 1/(nM*hr)
8. Ligand-RRGSmGabg association: L + RRGSmGabg => LRRGSmGabg
   modifiers: L, RRGSmGabg
   rate = compartment * L * RRGSmGabg * k8
   with k8 = 0.005 1/(nM*hr)
9. Gprotein activation by LR: LRGabg => LR + GaGTP + Gbg
   modifier: LRGabg
   rate = compartment * LRGabg * k9
   with k9 = 50 1/hr
10. Gprotein spontaneous activation: Gabg => GaGTP + Gbg
   modifier: Gabg
   rate = compartment * Gabg * k10
   with k10 = 0.2 1/hr
11. Gprotein activation by LRRGSm: LRRGSmGabg => GaGTP + Gbg + LRRGSm
   modifier: LRRGSmGabg
   rate = compartment * LRRGSmGabg * k11
   with k11 = 40 1/hr
12. Effector-GaGTP association: Effector + GaGTP => GaGTPEffector
   modifiers: Effector, GaGTP
   rate = compartment * Effector * GaGTP * k12
   with k12 = 10 1/(nM*hr)
13. RGS in cytosol moves to membrane: RGSc => RGSm
   modifier: RGSc
   rate = compartment * RGSc * k13
   with k13 = 0.0005 1/hr
14. RGS in membrane moves to cytosol: RGSm => RGSc
   modifier: RGSm
   rate = compartment * RGSm * k14
   with k14 = 0.005 1/hr
15. Receptor recruits RGSc to membrane: R + RGSc => RRGSm
   modifiers: R, RGSc
   rate = compartment * R * RGSc * k15
   with k15 = 0.1 1/(nM*hr)
16. R-RGSm dissociation: RRGSm => R + RGSm
   modifier: RRGSm
   rate = compartment * RRGSm * k16
   with k16 = 100 1/hr
17. LR recruits RGSc to membrane: LR + RGSc => LRRGSm
   modifiers: LR, RGSc
   rate = compartment * LR * RGSc * k17
   with k17 = 0.1 1/(nM*hr)
18. LR-RGSm dissociation: LRRGSm => LR + RGSm
   modifier: LRRGSm
   rate = compartment * LRRGSm * k18
   with k18 = 100 1/hr
19. RGabg recruits RGSc to membrane: RGabg + RGSc => RRGSmGabg
   modifiers: RGabg, RGSc
   rate = compartment * RGabg * RGSc * k19
   with k19 = 0.1 1/(nM*hr)
20. RRGSmGabg dissociation: RRGSmGabg => RGabg + RGSm
   modifier: RRGSmGabg
   rate = compartment * RRGSmGabg * k20
   with k20 = 0.1 1/hr
21. LRGabg recruits RGSc to membrane: LRGabg + RGSc => LRRGSmGabg
   modifiers: LRGabg, RGSc
   rate = compartment * LRGabg * RGSc * k21
   with k21 = 0.1 1/(nM*hr)
22. GaGTP recruits RGSc to membrane: GaGTP + RGSc => RGSmGaGTP
   modifiers: GaGTP, RGSc
   rate = compartment * GaGTP * RGSc * k22
   with k22 = 60 1/(nM*hr)
23. RGSmGaGTP dissociation: RGSmGaGTP => GaGTP + RGSc
   modifier: RGSmGaGTP
   rate = compartment * RGSmGaGTP * k23
   with k23 = 0.05 1/hr
24. GaGTPEffectorOFF recruits RGS from cytosol: GaGTPEffectorOFF + RGSc => RGSmGaGTPEffectorOFF
   modifiers: GaGTPEffectorOFF, RGSc
   rate = compartment * GaGTPEffectorOFF * RGSc * k24
   with k24 = 0.0001 1/(nM*hr)
25. Effector turns off: GaGTPEffector => GaGTPEffectorOFF
   modifier: GaGTPEffector
   rate = compartment * GaGTPEffector * k25
   with k25 = 1 1/hr
26. GaGTP hydrolyzes GTP: GaGTP => GaGDPP
   modifier: GaGTP
   rate = compartment * GaGTP * k26
   with k26 = 0.005 1/hr
27. GaGTP-RGSm association: GaGTP + RGSm => RGSmGaGTP
   modifiers: GaGTP, RGSm
   rate = compartment * GaGTP * RGSm * k27
   with k27 = 500 1/(nM*hr)
28. RGSmGaGTP hydrolyzes GTP: RGSmGaGTP => GaGDPP + RGSc
   modifier: RGSmGaGTP
   rate = compartment * RGSmGaGTP * k28
   with k28 = 2.5 1/hr
29. GaGTP-LRRGSm association: GaGTP + LRRGSm => LRRGSmGaGTP
   modifiers: GaGTP, LRRGSm
   rate = compartment * GaGTP * LRRGSm * k29
   with k29 = 100 1/(nM*hr)
30. LRRGSmGaGTP hydrolyzes GTP: LRRGSmGaGTP => GaGDPP + LRRGSm
   modifier: LRRGSmGaGTP
   rate = compartment * LRRGSmGaGTP * k30
   with k30 = 2.5 1/hr
31. GaGTP-RRGSm association: GaGTP + RRGSm => RRGSmGaGTP
   modifiers: GaGTP, RRGSm
   rate = compartment * GaGTP * RRGSm * k31
   with k31 = 0.5 1/(nM*hr)
32. RRGSmGaGTP hydrolyzes GTP: RRGSmGaGTP => GaGDPP + RRGSm
   modifier: RRGSmGaGTP
   rate = compartment * RRGSmGaGTP * k32
   with k32 = 0.5 1/hr
33. GaGTPEffectorOFF hydrolyzes GTP: GaGTPEffectorOFF => GaGDPP + Effector
   modifier: GaGTPEffectorOFF
   rate = compartment * GaGTPEffectorOFF * k33
   with k33 = 0.005 1/hr
34. GaGTPEffectorOFF-RGSm association: GaGTPEffectorOFF + RGSm => RGSmGaGTPEffectorOFF
   modifiers: GaGTPEffectorOFF, RGSm
   rate = compartment * GaGTPEffectorOFF * RGSm * k34
   with k34 = 50 1/(nM*hr)
35. RGSmGaGTPEffectorOFF hydrolyzes GTP: RGSmGaGTPEffectorOFF => GaGDPP + RGSc + Effector
   modifier: RGSmGaGTPEffectorOFF
   rate = compartment * RGSmGaGTPEffectorOFF * k35
   with k35 = 0.3 1/hr
36. GaGTPEffectorOFF-LRRGSm association: GaGTPEffectorOFF + LRRGSm => LRRGSmGaGTPEffectorOFF
   modifiers: GaGTPEffectorOFF, LRRGSm
   rate = compartment * GaGTPEffectorOFF * LRRGSm * k36
   with k36 = 50 1/(nM*hr)
37. LRRGSmGaGTPEffectorOFF hydrolyzes GTP: LRRGSmGaGTPEffectorOFF => GaGDPP + LRRGSm + Effector
   modifier: LRRGSmGaGTPEffectorOFF
   rate = compartment * LRRGSmGaGTPEffectorOFF * k37
   with k37 = 0.3 1/hr
38. Phosphate release: GaGDPP => GaGDP + P
   modifier: GaGDPP
   rate = compartment * GaGDPP * k38
   with k38 = 1000 1/hr
39. Gprotein subunits association: GaGDP + Gbg => Gabg
   modifiers: GaGDP, Gbg
   rate = compartment * GaGDP * Gbg * k39
   with k39 = 1000 1/(nM*hr)
40. Phosphate degradation: P => (nothing)
   modifier: P
   rate = compartment * P * k40
   with k40 = 10 1/hr
41. Delay 1: (nothing) => z1
   modifiers: GaGTPEffector (raises the rate)
   rate = compartment * GaGTPEffector * ka
42. Delay 2: z1 => z2
   modifier: z1
   rate = compartment * z1 * ka
43. Delay 3: z2 => z3
   modifier: z2
   rate = compartment * z2 * ka
44. Final output: z3 => (nothing)
   modifier: z3
   rate = compartment * z3 * ka

Parameters
ka = 1.5 1/hr; Ligand_conc = 0.1 nM

Events
- Ligand_addition: when time >= 14, set L = L + Ligand_conc